Phenylisopropyladenosine
Glis glis, Comparative Toxicogenomics Database, MeSH D010660

Effects on cell and tissue processes:
- Phenylisopropyladenosine inhibits the reaction [ADA results in increased lipid catabolic process], in Adipocytes (PMID 7910434)
